UMP biosynthesis II

Organisms with evidence: Homo sapiens, Bacillus subtilis subsp. subtilis str. 168, Saccharomyces cerevisiae S288C, Escherichia coli str. K-12 substr. MG1655, Bacillus subtilis, Thermotoga maritima, Arabidopsis thaliana, Trypanosoma cruzi, Lactococcus cremoris
Source: MetaCyc

Reaction steps:
1. 2 ATP + L-glutamine + hydrogencarbonate + H2O => L-glutamate + carbamoyl phosphate + 2 ADP + phosphate + 2 H+ (EC 6.3.5.5; CARBPSYN-RXN)
   enzyme: carbamoyl-phosphate synthetase, gene not recorded (protein carbamoyl-phosphate synthetase A large subunit + carbamoyl-phosphate synthetase A small subunit); cofactors: Mg2+; activated by K+; inhibited by tetraethylammonium, triethanolamine, Li+, tris, L-arginine, tetramethylammonium
   enzyme: glutamine-dependent carbamoyl-phosphate synthase [Homo sapiens], encoded by CAD (P27708); located in cytoplasm
   enzyme: carbamoyl-phosphate synthase (glutamine-hydrolysing) [Bacillus subtilis], encoded by pyrAA (BSU15510) + pyrAB (BSU15520)
   enzyme: carbamoyl phosphate synthase [Saccharomyces cerevisiae], encoded by URA2 (YJL130C); inhibited by UTP (allosteric); located in cytosol
   enzyme: carbamoyl phosphate synthetase [Escherichia coli], encoded by carB (b0033) + carA (b0032); cofactors: Mg2+; activated by L-ornithine (allosteric), IMP (allosteric), ammonium (allosteric), K+; inhibited by UMP (allosteric), acivicin, cyanate (competitive), 6-diazo-5-oxo-L-norleucine, L-2-amino-4-oxo-5-chloropentanoate, L-azaserine; located in cytosol
   enzyme: carbamoyl-phosphate synthetase [Saccharomyces cerevisiae], encoded by CPA1 (YOR303W) + CPA2 (YJR109C)
   enzyme: carbamoyl phosphate synthetase [Bacillus subtilis], encoded by carB, carA
2. L-aspartate + carbamoyl phosphate <=> H+ + N-carbamoyl-L-aspartate + phosphate (EC 2.1.3.2; ASPCARBTRANS-RXN)
   enzyme: aspartate transcarbamylase [Thermotoga maritima], encoded by pyrBI (TM_1642)
   enzyme: aspartate carbamoyltransferase [Arabidopsis thaliana], encoded by AT3G20330 (At3g20330)
   enzyme: aspartate carbamoyltransferase [Saccharomyces cerevisiae], encoded by URA2 (YJL130C); activated by UTP (allosteric); located in cytosol
   enzyme: aspartate carbamoyltransferase [Homo sapiens], encoded by CAD (P27708); located in cytoplasm
   enzyme: aspartate carbamoyltransferase [Bacillus subtilis], encoded by pyrB (BSU15490)
   enzyme: aspartate carbamoyltransferase [Escherichia coli], encoded by pyrB (b4245) + pyrI (b4244); activated by ATP (allosteric); inhibited by N-(phosphonacetyl)-L-aspartate (competitive), succinate (competitive), CTP (allosteric); located in cytosol
3. H+ + N-carbamoyl-L-aspartate <=> (S)-dihydroorotate + H2O (EC 3.5.2.3; DIHYDROOROT-RXN)
   enzyme: dihydroorotase [Escherichia coli], encoded by pyrC (b1062); cofactors: Zn2+; located in cytosol
   enzyme: dihydrooratase [Saccharomyces cerevisiae], encoded by URA4 (YLR420W)
   enzyme: dihydroorotase [Homo sapiens], encoded by CAD (P27708); located in cytoplasm
   enzyme: dihydroorotase [Bacillus subtilis], encoded by pyrC (BSU15500)
4. (S)-dihydroorotate + fumarate => orotate + succinate (EC 1.3.98.1; RXN-9929)
   enzyme: dihydroorotate dehydrogenase [Trypanosoma cruzi], encoded by pyr4 (Tc00.1047053508375.50); cofactors: FMN; inhibited by orotate (competitive), barbiturate (competitive)
   enzyme: dihydroorotate dehydrogenase [Saccharomyces cerevisiae], encoded by URA1 (YKL216W)
   enzyme: dihydroorotate dehydrogenase, gene not recorded (protein dihydroorotate dehydrogenase 1A monomer); cofactors: FMN
   enzyme: dihydroorotate dehydrogenase [Lactococcus lactis], encoded by pyrDa
5. 5-phospho-α-D-ribose 1-diphosphate + orotate <=> orotidine 5'-phosphate + diphosphate (EC 2.4.2.10; OROPRIBTRANS-RXN)
   enzyme: orotate phosphoribosyltransferase [Saccharomyces cerevisiae], encoded by URA5 (YML106W), URA10 (YMR271C)
   enzyme: orotate phosphoribosyltransferase [Escherichia coli], encoded by pyrE (b3642); cofactors: Mg2+; located in cytosol
   enzyme: orotate phosphoribosyltransferase [Bacillus subtilis], encoded by pyrE (BSU15560)
   enzyme: orotate phosphoribosyltransferase [Arabidopsis thaliana], encoded by PYRE-F (At3g54470)
6. orotidine 5'-phosphate + H+ => UMP + CO2 (EC 4.1.1.23; OROTPDECARB-RXN)
   enzyme: orotidine-5'-phosphate decarboxylase [Arabidopsis thaliana], encoded by PYRE-F (At3g54470)
   enzyme: orotidine-5'-phosphate decarboxylase [Escherichia coli], encoded by pyrF (b1281); inhibited by 6-phosphonouridine 5'-monophosphate (competitive); located in cytosol
   enzyme: orotidine-5'-phosphate decarboxylase [Saccharomyces cerevisiae], encoded by URA3 (YEL021W); inhibited by 1-(5'-phospho-β-D-ribofuranosyl)barbiturate
   enzyme: orotidine 5'-phosphate decarboxylase [Bacillus subtilis], encoded by pyrF (BSU15550)

Genes (23): CAD, pyrAA, pyrAB, URA2, carB, carA, CPA1, CPA2, pyrBI, AT3G20330, pyrB, pyrI, pyrC, URA4, pyr4, URA1, pyrDa, URA5, pyrE, URA10, PYRE-F, pyrF, URA3

Identifier: PWY-7790
Synonyms: uridine-5'-phosphate biosynthesis II; de novo biosynthesis of uridine-5'-phosphate II; de novo biosynthesis of uridine-5'-monophosphate II
Pathway class: UMP Biosynthesis
Linked pathways: L-aspartate -> L-aspartate biosynthesis; L-glutamine -> L-glutamine biosynthesis I; UMP -> UTP and CTP de novo biosynthesis
Expected taxonomic range: Euglenozoa; Fungi; Bacteria
Key reactions: dihydroorotate dehydrogenase
